Targets of CHA4
Saccharomyces cerevisiae S288C, Saccharomyces Genome Database

Regulator gene: YLR098C, Cha4p

Targets (88):
- FUN19 (YAL034C), Fun19p: chromatin immunoprecipitation-chip, cellular response to heat
- YAR010C, gag protein: chromatin immunoprecipitation-chip, cellular response to heat
- YBR012W-B, gag-pol fusion protein: chromatin immunoprecipitation-chip, cellular response to heat
- VAC17 (YCL063W), Vac17p: chromatin immunoprecipitation-chip
- CHA1 (YCL064C), L-serine/L-threonine ammonia-lyase CHA1: chromatin immunoprecipitation-chip; microarray RNA expression level
- YCL068C, uncharacterized protein: chromatin immunoprecipitation-chip, cellular response to heat
- HSP30 (YCR021C), Hsp30p: microarray RNA expression level
- HMRA2 (YCR096C), homeodomain mating type protein a2: chromatin immunoprecipitation-chip, cellular response to heat
- YDL186W, uncharacterized protein: chromatin immunoprecipitation-chip, cellular response to heat
- YDR034C-A, uncharacterized protein: microarray RNA expression level
- YDR034C-C, gag protein: chromatin immunoprecipitation-chip, cellular response to heat
- YDR210C-C, gag protein: chromatin immunoprecipitation-chip, cellular response to heat
- SUM1 (YDR310C), Sum1p: chromatin immunoprecipitation-chip
- TFB1 (YDR311W), TFIIH/NER complex subunit TFB1: chromatin immunoprecipitation-chip
- YDR316W-B, gag-pol fusion protein: chromatin immunoprecipitation-chip, cellular response to heat
- UTP4 (YDR324C), small subunit rRNA maturation protein UTP4: chromatin immunoprecipitation-chip, cellular response to heat
- YCG1 (YDR325W), condensin subunit YCG1: chromatin immunoprecipitation-chip, cellular response to heat
- YDR365W-B, gag-pol fusion protein: microarray RNA expression level
- YPR1 (YDR368W), trifunctional aldehyde reductase/carbonyl reductase (NADPH)/glucose 1-dehydrogenase (NADP(+)) YPR1: chromatin immunoprecipitation-chip, cellular response to heat
- CIN10 (YDR387C), Cin10p: chromatin immunoprecipitation-chip, cellular response to heat
- BNA7 (YDR428C), arylformamidase: chromatin immunoprecipitation-chip, cellular response to heat
- YEL075C, uncharacterized protein: chromatin immunoprecipitation-chip, cellular response to heat
- SAP1 (YER047C), putative AAA family ATPase SAP1: chromatin immunoprecipitation-chip
- RGI1 (YER067W), Rgi1p: microarray RNA expression level
- SER3 (YER081W), phosphoglycerate dehydrogenase SER3: microarray RNA expression level
- RTT105 (YER104W), Rtt105p: chromatin immunoprecipitation-chip, cellular response to heat
- YER137C-A, gag protein: chromatin immunoprecipitation-chip, cellular response to heat
- YER159C-A, gag protein: chromatin immunoprecipitation-chip, cellular response to heat
- YER160C, gag-pol fusion protein: chromatin immunoprecipitation-chip, cellular response to heat
- YER189W, uncharacterized protein: chromatin immunoprecipitation-chip, cellular response to heat
- GSY1 (YFR015C), glycogen (starch) synthase GSY1: microarray RNA expression level
- ROK1 (YGL171W), RNA-dependent ATPase ROK1: chromatin immunoprecipitation-chip
- YGR027W-B, gag-pol fusion protein: chromatin immunoprecipitation-chip, cellular response to heat
- YGR161C-C, gag protein: chromatin immunoprecipitation-chip, cellular response to heat
- YGR161C-D, gag-pol fusion protein: chromatin immunoprecipitation-chip, cellular response to heat
- SOL4 (YGR248W), 6-phosphogluconolactonase SOL4: microarray RNA expression level
- YHL049C, uncharacterized protein: chromatin immunoprecipitation-chip, cellular response to heat
- CUP1-1 (YHR053C), metallothionein CUP1-1: chromatin immunoprecipitation-chip, cellular response to heat
- YHR212W-A, uncharacterized protein: chromatin immunoprecipitation-chip, cellular response to heat
- YHR214C-B, gag-pol fusion protein: chromatin immunoprecipitation-chip, cellular response to heat
- YHR214C-C, gag protein: chromatin immunoprecipitation-chip, cellular response to heat
- YHR218W, uncharacterized protein: chromatin immunoprecipitation-chip, cellular response to heat
- MMF1 (YIL051C), isoleucine biosynthesis protein MMF1: microarray RNA expression level
- PAU14 (YIL176C), seripauperin PAU14: chromatin immunoprecipitation-chip, cellular response to heat
- YIL177C, Y' element ATP-dependent helicase: chromatin immunoprecipitation-chip, cellular response to heat
- ASG7 (YJL170C), Asg7p: chromatin immunoprecipitation-chip, cellular response to heat
- PAU1 (YJL223C), seripauperin PAU1: chromatin immunoprecipitation-chip, cellular response to heat
- YJL225C, Y' element ATP-dependent helicase: chromatin immunoprecipitation-chip, cellular response to heat
- YJR027W, gag-pol fusion protein: chromatin immunoprecipitation-chip, cellular response to heat
- XPT1 (YJR133W), xanthine phosphoribosyltransferase: chromatin immunoprecipitation-chip
- CAP1 (YKL007W), Cap1p: chromatin immunoprecipitation-chip
- LAC1 (YKL008C), sphingosine N-acyltransferase LAC1: chromatin immunoprecipitation-chip
- LTV1 (YKL143W), ribosome biogenesis protein LTV1: chromatin immunoprecipitation-chip
- RPC25 (YKL144C), DNA-directed RNA polymerase III subunit RPC25: chromatin immunoprecipitation-chip
- YKL177W: microarray RNA expression level
- SRP40 (YKR092C), Srp40p: chromatin immunoprecipitation-chip, cellular response to heat
- JLP1 (YLL057C), sulfonate dioxygenase: chromatin immunoprecipitation-chip, cellular response to heat
- YLR157C-A, gag protein: chromatin immunoprecipitation-chip, cellular response to heat
- YLR157C-B, gag-pol fusion protein: chromatin immunoprecipitation-chip, cellular response to heat
- YLR157W-E, uncharacterized protein: chromatin immunoprecipitation-chip, cellular response to heat
- YLR256W-A, gag protein: chromatin immunoprecipitation-chip, cellular response to heat
- YLR297W, uncharacterized protein: microarray RNA expression level
- YLR462W, uncharacterized protein: chromatin immunoprecipitation-chip, cellular response to heat
- YRF1-5 (YLR467W), Y' element ATP-dependent helicase protein 1 copy 5: chromatin immunoprecipitation-chip, cellular response to heat
- YML039W, gag-pol fusion protein: chromatin immunoprecipitation-chip, cellular response to heat
- YML045W, gag-pol fusion protein: chromatin immunoprecipitation-chip, cellular response to heat
- YML133C, Y' element ATP-dependent helicase: chromatin immunoprecipitation-chip, cellular response to heat
- YMR045C, gag-pol fusion protein: chromatin immunoprecipitation-chip, cellular response to heat
- YMR046C, gag protein: chromatin immunoprecipitation-chip, cellular response to heat
- YMR051C, gag protein: chromatin immunoprecipitation-chip, cellular response to heat
- PAI3 (YMR174C), Pai3p: chromatin immunoprecipitation-chip, cellular response to heat
- PYP1 (YNL010W), putative phosphoric monoester hydrolase: chromatin immunoprecipitation-chip
- YNL011C, uncharacterized protein: chromatin immunoprecipitation-chip
- YGP1 (YNL160W), Ygp1p: microarray RNA expression level
- YNL284C-A, gag protein: chromatin immunoprecipitation-chip, cellular response to heat
- YNL284C-B, gag-pol fusion protein: chromatin immunoprecipitation-chip, cellular response to heat
- YOL103W-B, gag-pol fusion protein: chromatin immunoprecipitation-chip, cellular response to heat
- HPF1 (YOL155C), mannoprotein: chromatin immunoprecipitation-chip, cellular response to heat
- CIN5 (YOR028C), Cin5p: chromatin immunoprecipitation-chip, cellular response to heat
- AKR2 (YOR034C), putative palmitoyltransferase AKR2: microarray RNA expression level
- YOR142W-B, gag-pol fusion protein: chromatin immunoprecipitation-chip, cellular response to heat
- YOR192C-A, gag protein: chromatin immunoprecipitation-chip, cellular response to heat
- YOR192C-C, uncharacterized protein: chromatin immunoprecipitation-chip, cellular response to heat
- RPS9A (YPL081W), 40S ribosomal protein uS4 RPS9A: chromatin immunoprecipitation-chip, cellular response to heat
- YPL257W-B, gag-pol fusion protein: chromatin immunoprecipitation-chip, cellular response to heat
- YPR137C-A, gag protein: chromatin immunoprecipitation-chip, cellular response to heat
- YPR158C-C, gag protein: chromatin immunoprecipitation-chip, cellular response to heat
- YPR158W-B, gag-pol fusion protein: chromatin immunoprecipitation-chip, cellular response to heat
